Large conductance calcium-activated potassium channel alpha subunit isoform A (gene Kcnma1, UniProt Q5G273, BMDBP02608)

Organism: Bos taurus
Type: enzyme
General function: Replication, recombination and repair

Associated metabolites
Potassium